Relations of Homo sapiens TRIM40 in Comparative Toxicogenomics Database, through Pathway Commons
Pathway Commons computed the links between genes from records about chemicals. Many just mean that two genes share a chemical or a treatment in the cited papers.

TRIM40 is affected by Arsenic [PMID 25304211]; CGP 52608 [PMID 28238834]; benzo[a]pyrene [PMID 22316170, 27901495]; bisphenol A [PMID 31601247]; fulvestrant [PMID 31601247]; silicon dioxide [PMID 25895662].
TRIM40 is in a complex with RORA.